Pathway figure: Radiation-induced skin fibrosis and OS
Paper: Radiation-induced skin reactions: oxidative damage mechanism and antioxidant protection. Chuchu Liu, et al. Front Cell Dev Biol. 2024;12(NA). PMC11500330, F3
Candidate Homo sapiens genes, from OCR of the figure and alias matching: SMAD2, SMAD3, SMAD4, NOX4, SP1

Caption: Mechanism of radiation-induced skin fibrosis and OS. (A): Ionizing radiation induces the expression of ZIP9 and overexpression of ZIP9 activates the TGF- β/Smad signaling pathway and proceed the development of RIFs. (B): Wnt/β-catenin is another classical profibrotic pathway that can induce the transformation of epithelial and endothelial cells into myofibroblasts. (TGF-β: Transforming growth factor beta; NOX4: NADPH oxidase 4; PKB: Protein Kinase B; ZIP9: Zrt-and Irt-like protein 9; vWF: Von Willebrand factor; PAF: Platelet activation factor; TM: Thrombomodulin)
